Ileum
Organism: Homo sapiens
Source: UniProt tissue, tissue

Members (34):
- ADCY10, ADM2, AQP10, B3GNT8, B4GALNT2, COL4A3, COL4A4, CYP4F3, DYNLT1, EIF6, ENPP7, FABP6, GPBAR1, GUCA2A, HTR4, MOGAT3, NAALADL1, NPY4R, OSBPL3, PARVG, PRPF40B, PRSS3, RASL11A, REG4, SLC10A2, SLC15A4, SLC22A4, SLC2A4RG, SLC4A5, SLC51A, SLC51B, TOX3, TRPV6, ZG16